Organism: Chlorobium phaeovibrioides (strain DSM 265 / 1930) (Prosthecochloris vibrioformis (strain DSM 265))

Sub-pathway: 1,4-dihydroxy-2-naphthoate from chorismate
Step 2 of 7: 2-succinyl-5-enolpyruvyl-6-hydroxy-3-cyclohexene-1-carboxylate synthase, gene menD (Cvib_0397), UniProt A4SD60, EC 2.2.1.9
  isochorismate + 2-oxoglutarate + H(+) = 5-enolpyruvoyl-6-hydroxy-2-succinyl-cyclohex-3-ene-1-carboxylate + CO2 [RHEA:25593]
  Cofactors: Mg(2+), Mn(2+), thiamine diphosphate
  Function: Catalyzes the thiamine diphosphate-dependent decarboxylation of 2-oxoglutarate and the subsequent addition of the resulting succinic semialdehyde-thiamine pyrophosphate anion to isochorismate to yield 2-succinyl-5-enolpyruvyl-6-hydroxy-3-cyclohexene-1-carboxylate (SEPHCHC).
  Evidence for the pathway: by sequence model

Pathway: 1,4-dihydroxy-2-naphthoate biosynthesis (quinol/quinone metabolism) in Chlorobium phaeovibrioides (strain DSM 265 / 1930) (Prosthecochloris vibrioformis (strain DSM 265)).
